Organism: Homo sapiens

Receptors in cell-cell communication lists:
GABBR1 (Gamma-aminobutyric acid type B receptor subunit 1): listed by OmniPath ligrecextra; PMID 32871173, 30541966
GABBR2 (Gamma-aminobutyric acid type B receptor subunit 2): listed by OmniPath ligrecextra; PMID 32871173, 30541966
GABRA1+GABRB2: listed by OmniPath ligrecextra; PMID 23038269, 34417930
GABRA1+GABRB2+GABRD: listed by OmniPath ligrecextra; PMID 23038269, 34417930
GABRA1+GABRB2+GABRG2: listed by OmniPath ligrecextra; PMID 23038269, 34417930
GABRA1+GABRB3: listed by OmniPath ligrecextra; PMID 23038269, 34417930
GABRA1+GABRB3+GABRG2: listed by OmniPath ligrecextra; PMID 23038269, 34417930
GABRA2+GABRB3+GABRG2: listed by OmniPath ligrecextra; PMID 23038269, 34417930
GABRA3+GABRB3+GABRE: listed by OmniPath ligrecextra; PMID 23038269, 34417930
GABRA3+GABRB3+GABRG2: listed by OmniPath ligrecextra; PMID 23038269, 34417930
GABRA3+GABRB3+GABRQ: listed by OmniPath ligrecextra; PMID 23038269, 34417930
GABRA4+GABRB2+GABRD: listed by OmniPath ligrecextra; PMID 23038269, 34417930
GABRA4+GABRB3+GABRD: listed by OmniPath ligrecextra; PMID 23038269, 34417930
GABRA4+GABRB3+GABRG2: listed by OmniPath ligrecextra; PMID 23038269, 34417930
GABRA5+GABRB3+GABRG2: listed by OmniPath ligrecextra; PMID 23038269, 34417930
GABRA6+GABRB3+GABRD: listed by OmniPath ligrecextra; PMID 23038269, 34417930
GABRA6+GABRB3+GABRG2: listed by OmniPath ligrecextra; PMID 23038269, 34417930

Ligand: GAD2+SLC6A6